EC 1.14.15.4: steroid 11beta-monooxygenase (BRENDA) (part 6 of 6)

Protein in Danio rerio: cyp11c1 (A1XRK1) (gene cyp11b, a protogynous hermaphroditic fish) [Wang 2007]
Natural substrates and products in Danio rerio: the enzyme is involved in gonadal transformation in the zebrafish, enzyme expression regulation, overview [Wang 2007]
Substrates and products in Danio rerio: corticosterone + reduced adrenal ferredoxin + O2 -> 11-deoxycorticosterone + adrenal ferredoxin + ? [Wang 2007]
Cofactors in Danio rerio: reduced adrenal ferredoxin [Wang 2007]
Activators (+) in Danio rerio: genes amh and cyp11b are both upregulated during juvenile ovary-to-testis transformation [Wang 2007]
Source tissue in Danio rerio: brain [Wang 2007]; eye [Wang 2007]; gonad (during development all zebrafish males first develop a juvenile ovary, that later degenerates and transforms into a testis, the enzyme is involved, but not inducing, in gonadal transformation in the zebrafish, but its localization is not related to the position of degenerating oocytes, overview) [Wang 2007]; gut [Wang 2007]; heart [Wang 2007]; kidney [Wang 2007]; liver [Wang 2007]; the mRNA of cyp11b is detected in all the adult organs tested [Wang 2007]; muscle (higher enzyme expression level) [Wang 2007]; ovary [Wang 2007]; skin [Wang 2007]; testis (very high expression level) [Wang 2007]
Cloning in Danio rerio: gene cyp11b, sequence comparison and expression analysis [Wang 2007]
Names used in Danio rerio: 11 beta-hydroxylase [Wang 2007]; cyp11beta [Wang 2007]; P45011beta [Wang 2007]

Protein in Absidia caerulea: studied in [Chen 2007]
Natural substrates and products in Absidia caerulea: 16,17alpha-epoxyprogesterone + reduced adrenal ferredoxin + O2 -> 11beta-hydroxy-16,17alpha-epoxyprogesterone + adrenal ferredoxin + H2O (product: the product is an important intermediate for many anti-inflammatory drugs) [Chen 2007]
Substrates and products in Absidia caerulea: 16,17alpha-epoxyprogesterone + reduced adrenal ferredoxin + O2 -> 11beta-hydroxy-16,17alpha-epoxyprogesterone + adrenal ferredoxin + H2O (assay optimization) [Chen 2007]
Cofactors in Absidia caerulea: cofactor screening, overview, the enzyme is active with NADPH [Chen 2007]; reduced adrenal ferredoxin [Chen 2007]
Metals and ions in Absidia caerulea: Ca2+ (highly activating) [Chen 2007]; Fe2+ (highly activating) [Chen 2007]
Activators (+) in Absidia caerulea: progesterone induces the enzyme [Chen 2007]
Inhibitors (-) in Absidia caerulea: Cu2+ [Chen 2007]; Mg2+ [Chen 2007]; Mn2+ [Chen 2007]; Zn2+ [Chen 2007]
Source tissue in Absidia caerulea: mycelium [Chen 2007]
Subunits in Absidia caerulea: x * 60000, SDS-PAGE [Chen 2007]
Molecular weight in Absidia caerulea: 60000 Da (x * 60000, SDS-PAGE) [Chen 2007]
pH optimum in Absidia caerulea: 7 [Chen 2007]
Temperature optimum in Absidia caerulea: 30 °C [Chen 2007]
Thermal stability in Absidia caerulea: 30 °C (purified enzyme, loss of 75% activity after 3 h, and of all activity after 8 h) [Chen 2007]
Storage in Absidia caerulea: -20°C, purified enzyme, 24 h, addition of 20% glycerol, 0.5 mM PMSF, 0.5 mM DTT, 95.3% remaining activity [Chen 2007]
Purification in Absidia caerulea: native enzyme by anion exchange and hydrophobic interaction chromatography, and two additonal steps of anion exchange chromatography [Chen 2007]
Names used in Absidia caerulea: 11beta-hydroxylase [Chen 2007]

Protein in Ovis aries: studied in [Boon 1997]
Natural substrates and products in Ovis aries: 11-deoxycorticosterone + reduced adrenal ferredoxin + O2 -> corticosterone + oxidized adrenal ferredoxin + H2O (11beta-hydroxylation, last 3 steps of pathway for aldosterone biosynthesis) [Boon 1997]; 18-hydroxy-corticosterone + reduced adrenal ferredoxin + O2 -> aldosterone + oxidized adrenal ferredoxin + H2O (18-hydroxylation, last 3 steps of pathway for aldosterone biosynthesis) [Boon 1997]; corticosterone + reduced adrenal ferredoxin + O2 -> 18-hydroxy-corticosterone + oxidized adrenal ferredoxin + H2O (18-hydroxylation, last 3 steps of pathway for aldosterone biosynthesis) [Boon 1997]
Substrates and products in Ovis aries: 11-deoxycorticosterone + reduced adrenal ferredoxin + O2 -> corticosterone + oxidized adrenal ferredoxin + H2O (11beta-hydroxylation) [Boon 1997]; 18-hydroxycorticosterone + reduced adrenal ferredoxin + O2 -> aldosterone + oxidized adrenal ferredoxin + H2O (product: 18-hydroxylation) [Boon 1997]; 18-hydroxycorticosterone + reduced adrenal ferredoxin + O2 -> aldosterone + oxidized adrenal ferredoxin + H2O (product: aldosterone production exclusively in the zona glomerulosa) [Boon 1997]; corticosterone + reduced adrenal ferredoxin + O2 -> 18-hydroxycorticosterone + oxidized adrenal ferredoxin + H2O (18-hydroxylation) [Boon 1997]
Inhibitors (-) in Ovis aries: conversion of labelled steroid to labelled aldosterone is inhibited by the addition of an excess of the same unlabelled steroid [Boon 1997]
Localisation in Ovis aries: mitochondrion (from zona fasciculata) [Boon 1997]; mitochondrion (from zona reticularis) [Boon 1997]; mitochondrion (from zona glomerulosa) [Boon 1997]
Source tissue in Ovis aries: adrenal cortex [Boon 1997]
Variants in Ovis aries: all enzymes with aldosterone synthesis activity have a glycine residue at position 288, in nonaldosterone synthesising P45011beta it is valine or serine [Boon 1997]
Cloning in Ovis aries: cDNA transfected into COS-7 cells simultaneously with bovine adrenodoxin cDNA expression plasmid [Boon 1997]

Protein in Sus scrofa: studied in [Yanigabashi 1986]
Substrates and products in Sus scrofa: 11-deoxycorticosterone + reduced adrenal ferredoxin + 2 H+ + 2 O2 -> aldosterone + oxidized adrenal ferredoxin + 2 H2O (supported by adrenodoxin and adrenodoxin reductase, 3 step-hydroxylation with corticosterone and 18-hydroxycorticosterone as intermediates, 11beta-/18-hydroxylase) [Yanigabashi 1986]
Cofactors in Sus scrofa: NADPH [Yanigabashi 1986]
Inhibitors (-) in Sus scrofa: Metyrapone (inhibition of the purified 11beta-hydroxylase, 18-hydroxylation and aldosterone synthesis of corticosterone are inhibited) [Yanigabashi 1986]; SKF 525A (little inhibition of the purified 11beta-hydroxylase, 18-hydroxylation and aldosterone synthesis of corticosterone are inhibited) [Yanigabashi 1986]
Source tissue in Sus scrofa: adrenal cortex [Yanigabashi 1986]
Subunits in Sus scrofa: x * 46000, two-dimensional gel [Yanigabashi 1986]
Molecular weight in Sus scrofa: 46000 Da (x * 46000, two-dimensional gel) [Yanigabashi 1986]
Temperature optimum in Sus scrofa: 30 °C (assay at) [Yanigabashi 1986]

Protein in Dicentrarchus labrax: gene CYP11B [Socorro 2007]
Natural substrates and products in Dicentrarchus labrax: a key mitochondrial enzyme for the production of 11-oxygenated androgens, which have been shown to be potent masculinising steroids in several fish species, it plays a role in testicular development [Socorro 2007]
Localisation in Dicentrarchus labrax: mitochondrion [Socorro 2007]
Source tissue in Dicentrarchus labrax: gonad (CYP11B shows a highly dimorphic expression pattern throughout gonadogenesis) [Socorro 2007]; head kidney [Socorro 2007]; gene expression during the thermosensitive period and gonadogenesis, maximally residual activity in tissues other than head kidney and gonads, overview [Socorro 2007]; testis [Socorro 2007]
Cloning in Dicentrarchus labrax: gene CYP11B, DNA and amino acid sequence determination and analysis, sequence comparison and phylogenetic tree, expression analysis [Socorro 2007]
Names used in Dicentrarchus labrax: 11beta-hydroxylase [Socorro 2007]

Protein in Monopterus albus: Q2I128 (sole protogynous freshwater fish found that exhibits an adult sex change from functional females to males) [Liu 2009]
Natural substrates and products in Monopterus albus: the concomitant down-regulation of P450arom and up-regulation of P45011beta are of pivotal importance to the sex change [Liu 2009]
Source tissue in Monopterus albus: genes differentially expressed during the sex change process. The ratio of male to female expression (male P45011beta/female P45011beta) is higher than 20 [Liu 2009]; ovary (faintly expressed) [Liu 2009]; ovotestis (slightly expressed) [Liu 2009]; testis (fully expressed, markedly up-regulated at the onset of testicular development) [Liu 2009]
Names used in Monopterus albus: 11beta-hydroxylase [Liu 2009]; cytochrome P45011beta-hydroxylase [Liu 2009]; P45011beta [Liu 2009]

Protein in Mus musculus: studied in [Imachi 2008]
Natural substrates and products in Mus musculus: prolactin regulatory element-binding (PREB) protein. It regulates the transcription of the CYP11B1 gene via cAMP. PREB can function as a transcriptional regulator of the CYP11B1 promoter. PREB binds to the CYP11B1 promoter, and in cells expressing PREB, it increases CYP11B1 expression. Knockdown of PREB expression attenuated the effects of cAMP on CYP11B1 expression. CYP11B1 promoter activity is increased in the cells treated with the scrambled siRNA and cAMP, while the CYP11B1 promoter activity is markedly reduced in the cells treated with the PREB-specific siRNA. Enzyme is regulated by cAMP, which stimulates the expression of PREB. Knockdown of PREB expression attenuates the effects of cAMP on CYP11B1 expression [Imachi 2008]; responsible for the last step of glucocorticoid biosynthesis in the adrenal cortices of many kinds of animals [Imachi 2008]
Source tissue in Mus musculus: adrenal gland [Imachi 2008]; Y-1 cell (adrenocortical tumor cell line Y-1) [Imachi 2008]
Cloning in Mus musculus: expressed in Escherichia coli [Imachi 2008]
Names used in Mus musculus: 11beta-hydroxylase [Imachi 2008]; CYP11B1 (member of the cytochrome p-450 superfamily) [Imachi 2008]

Protein in Oreochromis niloticus: studied in [Zhang 2010]
Localisation in Oreochromis niloticus: mitochondrion [Zhang 2010]
Source tissue in Oreochromis niloticus: kidney [Zhang 2010]; no expression in the ovary [Zhang 2010]; testis [Zhang 2010]
Cloning in Oreochromis niloticus: two alternative splicing isoforms P450(11beta)-1 and P450(11beta)-2 cDNAs are cloned [Zhang 2010]
Names used in Oreochromis niloticus: 11beta-hydroxylase [Zhang 2010]; P450 11beta-hydroxylase [Zhang 2010]

Protein in Lithobates catesbeianus: studied in [Nonaka 1995]
Reaction and mechanism in Lithobates catesbeianus: a steroid + 2 reduced adrenodoxin + O2 + 2 H+ = an 11beta-hydroxysteroid + 2 oxidized adrenodoxin + H2O (single enzyme, 11beta-/18-hydroxylation and aldosterone synthetic activities) [Nonaka 1995]
Source tissue in Lithobates catesbeianus: interrenal cell (corresponding to mammalian adrenal gland, P-450(11beta,aldo) and adrenodoxin reductase exist more in outer regions of frogs during the spring and the summer) [Nonaka 1995]
Subunits in Lithobates catesbeianus: x * 51000, SDS-PAGE, enzyme expressed from mitochondria of interregnal tissue [Nonaka 1995]
Molecular weight in Lithobates catesbeianus: 51000 Da (x * 51000, SDS-PAGE, enzyme expressed from mitochondria of interregnal tissue) [Nonaka 1995]
Cloning in Lithobates catesbeianus: P-450(11beta,aldo) expressed in COS-7 cells [Nonaka 1995]

Protein in Oncorhynchus mykiss: studied in [Kusakabe 2002]
Natural substrates and products in Oncorhynchus mykiss: androgen production of male animal is partially regulated by changes in abundance of enzyme mRNA [Kusakabe 2002]
Substrates and products in Oncorhynchus mykiss: testosterone + reduced adrenal ferredoxin + O2 -> 11beta-hydroxytestosterone + oxidized adrenal ferredoxin + H2O (at low rate) [Kusakabe 2002]
Source tissue in Oncorhynchus mykiss: kidney (Leydig cells and inter-renal cells of head kidney) [Kusakabe 2002]; no signal: brain, pituitary, gill, heart, liver, pyloric caeca, intestine, ovary, muscle, skin, blood [Kusakabe 2002]; testis [Kusakabe 2002]

Protein in Oryctolagus cuniculus: studied in [Tomkins 1957]
Substrates and products in Oryctolagus cuniculus: 4-pregnen-21-ol-3,20-dione + reduced adrenal ferredoxin + O2 -> 4-pregnene-11,21-diol-3,20-dione + oxidized adrenal ferredoxin + H2O (11-hydroxylation) [Tomkins 1957]; 4-pregnene-17,21-diol-3,20-dione + reduced adrenal ferredoxin + O2 -> 4-pregnene-11,17,21-triol-3,20-dione + oxidized adrenal ferredoxin + H2O (11-hydroxylation) [Tomkins 1957]
Cofactors in Oryctolagus cuniculus: NADPH [Tomkins 1957]
Source tissue in Oryctolagus cuniculus: liver [Tomkins 1957]

Protein in Amphiprion clarkii: studied in [Miura 2008]
Natural substrates and products in Amphiprion clarkii: the enzyme is involved in sex differentiation in the protandrous anemonefish, overview [Miura 2008]
Source tissue in Amphiprion clarkii: gonad (enzyme expression during sex differentiation and in adult fish at the breeding stage, the enzyme level is higher in the male phase than during testicular differentiation or in the female phase) [Miura 2008]
Names used in Amphiprion clarkii: cytochrome 11beta-hydroxylase [Miura 2008]; P45011beta [Miura 2008]

Protein in Absidia caerulea IBL02: studied in [Chen 2007]
Natural substrates and products in Absidia caerulea IBL02: 16,17alpha-epoxyprogesterone + reduced adrenal ferredoxin + O2 -> 11beta-hydroxy-16,17alpha-epoxyprogesterone + adrenal ferredoxin + H2O (product: the product is an important intermediate for many anti-inflammatory drugs) [Chen 2007]
Substrates and products in Absidia caerulea IBL02: 16,17alpha-epoxyprogesterone + reduced adrenal ferredoxin + O2 -> 11beta-hydroxy-16,17alpha-epoxyprogesterone + adrenal ferredoxin + H2O (assay optimization) [Chen 2007]

References:
[Tomkins 1957] Tomkins, G.M.; Michael, P.J.; Curran, J.F. Studies on the nature of steroid 11-beta hydroxylation (1957), Biochim. Biophys. Acta, 23, 655-656.
[Yanigabashi 1986] Yanigabashi, K.; Haniu, M.; Shively, J.E.; Shen, W.H.; Hall, P. The synthesis of aldosterone by the adrenal cortex. Two zones (fasciculata and glomerulosa) possess one enzyme for 11beta-, 18-hydroxylation, and aldehyde synthesis (1986), J. Biol. Chem., 261, 3556-3562.
[Boon 1997] Boon, W.C.; Roche, P.J.; Butkus, A.; McDougall, J.G.; Jeyaseelan, K.; Coghlan, J.P. Functional and expression analysis of ovine steroid 11beta-hydroxylase (cytochrome P 45011beta) (1997), Endocr. Res., 23, 325-347.
[Nonaka 1995] Nonaka, Y.; Takemori, H.; Halder, S.K.; Sun, T.; Ohta, M.; Hatano, O.; Takakusu, A.; Okamoto, M. Frog cytochrome P-450 (11beta,aldo), a single enzyme involved in the final steps of glucocorticoid and mineralocorticoid biosynthesis (1995), Eur. J. Biochem., 229, 249-256.
[Kusakabe 2002] Kusakabe, M.; Kobayashi, T.; Todo, T.; Mark Lokman, P.; Nagahama, Y.; Young, G. Molecular cloning and expression during spermatogenesis of a cDNA encoding testicular 11beta-hydroxylase (P45011beta) in rainbow trout (Oncorhynchus mykiss) (2002), Mol. Reprod. Dev., 62, 456-469.
[Wang 2007] Wang, X.G.; Orban, L. Anti-Muellerian hormone and 11 beta-hydroxylase show reciprocal expression to that of aromatase in the transforming gonad of zebrafish males (2007), Dev. Dyn., 236, 1329-1338.
[Chen 2007] Chen, K.; Tong, W.; Wei, D.; Jiang, W. The 11beta-hydroxylation of 16,17alpha-epoxyprogesterone and the purification of the 11beta-hydroxylase from Absidia coerulea IBL02 (2007), Enzyme Microb. Technol., 41, 71-79.
[Socorro 2007] Socorro, S.; Martins, R.S.; Deloffre, L.; Mylonas, C.C.; Canario, A.V. A cDNA for European sea bass (Dicentrarchus labrax) 11beta-hydroxylase: gene expression during the thermosensitive period and gonadogenesis (2007), Gen. Comp. Endocrinol., 150, 164-173.
[Miura 2008] Miura, S.; Horiguchi, R.; Nakamura, M. Immunohistochemical evidence for 11beta-hydroxylase (P45011beta) and androgen production in the gonad during sex differentiation and in adults in the protandrous anemonefish Amphiprion clarkii (2008), Zool. Sci., 25, 212-219.
[Imachi 2008] Imachi, H.; Murao, K.; Cao, W.M.; Muraoka, T.; Nishiuchi, T.; Dobashi, H.; Hosomi, N.; Iwama, H.; Ishida, T. The prolactin regulatory element-binding regulates of the 11beta-hydroxylase gene (2008), Biochem. Biophys. Res. Commun., 376, 531-535.
[Liu 2009] Liu, J.F.; Guiguen, Y.; Liu, S.J. Aromatase (P450arom) and 11beta-hydroxylase (P45011beta) genes are differentially expressed during the sex change process of the protogynous rice field eel, Monopterus albus (2009), Fish Physiol. Biochem., 35, 511-518.
[Zhang 2010] Zhang, W.L.; Zhou, L.Y.; Senthilkumaran, B.; Huang, B.F.; Sudhakumari, C.C.; Kobayashi, T.; Nagahama, Y.; Wang, D.S. Molecular cloning of two isoforms of 11beta-hydroxylase and their expressions in the Nile tilapia, Oreochromis niloticus (2010), Gen. Comp. Endocrinol., 165, 34-41.